RHEA:24032: isomaltulose synthase

Enzyme classification: EC 5.4.99.11, isomaltulose synthase
Equation: sucrose = 6-O-alpha-D-glucopyranosyl-D-fructose
Participants:
- sucrose: CHEBI:17992; formula C12H22O11, charge 0; SMILES OC[C@H]1O[C@@](CO)(O[C@H]2O[C@H](CO)[C@@H](O)[C@H](O)[C@H]2O)[C@@H](O)[C@@H]1O
- 6-O-alpha-D-glucopyranosyl-D-fructose [6-O-α-D-glucopyranosyl-D-fructofuranose]: CHEBI:18394; formula C12H22O11, charge 0; SMILES OC[C@H]1O[C@H](OC[C@H]2OC(O)(CO)[C@@H](O)[C@@H]2O)[C@H](O)[C@@H](O)[C@@H]1O
Reaction SMILES (left to right): OC[C@H]1O[C@@](CO)(O[C@H]2O[C@H](CO)[C@@H](O)[C@H](O)[C@H]2O)[C@@H](O)[C@@H]1O>>OC[C@H]1O[C@H](OC[C@H]2OC(O)(CO)[C@@H](O)[C@@H]2O)[C@H](O)[C@@H](O)[C@@H]1O
Status: approved, chemically balanced.
Gene Ontology function: GO:0050006 isomaltulose synthase activity
Cross-references: MetaCyc ISOMALTULOSE-SYNTHASE-RXN; KEGG R00810

Enzymes curated in Swiss-Prot (1 proteins, 1 organisms):
- Klebsiella variicola: palI, Isomaltulose synthase (Q8KR84; experimental; PMID:12039719)

Literature: PMID:6743261, PMID:12039719
